Organism: Kocuria rhizophila (strain ATCC 9341 / DSM 348 / NBRC 103217 / DC2201)

Sub-pathway: oxaloacetate from (S)-malate (quinone route)
Step 1 of 1: Probable malate:quinone oxidoreductase, gene mqo (KRH_10160), UniProt B2GFJ0, EC 1.1.5.4
  (S)-malate + a quinone = a quinol + oxaloacetate [RHEA:46012]
  Cofactors: FAD
  Evidence for the pathway: by sequence model

Sub-pathway: succinate from succinyl-CoA (ligase route)
Step 1 of 1: Succinate--CoA ligase [ADP-forming] subunit beta, gene sucC (KRH_18180), UniProt B2GM49, EC 6.2.1.5
  succinyl-CoA + ADP + phosphate => succinate + ATP + CoA [RHEA:17661]
  succinyl-CoA + GDP + phosphate => GTP + succinate + CoA [RHEA:22120]
  Cofactors: Mg(2+)
  Function: Succinyl-CoA synthetase functions in the citric acid cycle (TCA), coupling the hydrolysis of succinyl-CoA to the synthesis of either ATP or GTP and thus represents the only step of substrate-level phosphorylation in the TCA. The beta subunit provides nucleotide specificity of the enzyme and binds the substrate succinate, while the binding sites for coenzyme A and phosphate are found in the alpha subunit.
  Evidence for the pathway: by sequence model

Pathway: tricarboxylic acid cycle (carbohydrate metabolism) in Kocuria rhizophila (strain ATCC 9341 / DSM 348 / NBRC 103217 / DC2201).
